# Ras-interacting protein 1
KEGG ortholog K26417
Symbol: RASIP1

## Pathways
Adherens junction (map04520)

## Genes in model organisms
Homo sapiens (human): RASIP1
Mus musculus (house mouse): Rasip1
Rattus norvegicus (rat): Rasip1
